SynGO synapse annotation of Rpl26
Organism: Mus musculus
Type: Gene Ontology causal activity model
Rationale: 14/5/2018 Pim rule: NAS_CPLX_2 rationale: Polyribosomes are present in dendritic spines (PMID:12165474, electron microscopy). The ribosome is the central holoenzyme in the process of "translation (GO:0006412)". RL26 is a generally accepted constituent of the ribosome that together with other ribosomal subunits contributes to the intrinsic activity of the ribosomal complex.. No functions of RL26 are known independent from the ribosomal complex. Inference to term "translation (GO:0006412)" occurs_in "postsynapse (GO:0098794:)" is trivial. C_ref CC: PMID:12165474 (dendritic spine head) P_inf CC: SynGO ID #3162 P_inf CC additional: - Biesemann et al.(2014), PMID:24413018, TableS1, prep:synapse - Bayes et al.(2012), PMID:23071613, TableS1, prep:psd - Distler et al.(2014), PMID:25211037, Table S1, prep:synapse Complex membership: RL26 protein is a fixed member of the 60S ribosomal subunit complex. - Shown in crystal structure (PMID:28138070, see Fig.1, name: ul24) - GO annotations to "structural constituent of ribosome (GO:0003735)" (ISO and IEA). Experimental description: "In-depth protein profiling of the postsynaptic density from mouse hippocampus using data-independent acquisition proteomics."

Annotated activities:
1. activity of Rpl26 [author statement without traceable support: PMID 25211037]
   part of: translation at postsynapse [PMID 25211037]

Gene products: Rpl26